Organism: Clostridium beijerinckii (strain ATCC 51743 / NCIMB 8052) (Clostridium acetobutylicum)

Member: Beta-ketoacyl-[acyl-carrier-protein] synthase III, gene fabH (Cbei_1068), UniProt A6LSC2, EC 2.3.1.180
  malonyl-[ACP] + acetyl-CoA + H(+) = 3-oxobutanoyl-[ACP] + CO2 + CoA [RHEA:12080]
  Location: Cytoplasm
  Function: Catalyzes the condensation reaction of fatty acid synthesis by the addition to an acyl acceptor of two carbons from malonyl-ACP. Catalyzes the first condensation reaction which initiates fatty acid synthesis and may therefore play a role in governing the total rate of fatty acid production. Possesses both acetoacetyl-ACP synthase and acetyl transacylase activities. Its substrate specificity determines the biosynthesis of branched-chain and/or straight-chain of fatty acids.
  Evidence for the pathway: by sequence model
Member: Trans-2-enoyl-CoA reductase [NADH], gene fabV (Cbei_2086), UniProt A6LV73, EC 1.3.1.44
  a 2,3-saturated acyl-CoA + NAD(+) = a (2E)-enoyl-CoA + NADH + H(+) [RHEA:18177]
  Function: Involved in the fatty acid synthesis (FAS II). Catalyzes the reduction of a carbon-carbon double bond in an enoyl moiety that is covalently linked to a coenzyme A (CoA).
  Evidence for the pathway: by sequence model

Pathway: fatty acid biosynthesis (lipid metabolism) in Clostridium beijerinckii (strain ATCC 51743 / NCIMB 8052) (Clostridium acetobutylicum).
